NAD+ in cancer metabolism
NAD+ metabolism, stemness, the immune response, and cancer. Lola E. Navas, et al. Signal Transduct Target Ther. 2021;6:2. PMC7775471, F2

NAD+ in cancer metabolism. Cancer cells rely on glycolysis (pathway in yellow) than mitochondrial oxidative phosphorylation (OXPHOS) (in black) what is called the Warburg Effect. The pentose phosphate pathway (in purple), serine synthesis (in green), and fatty acid synthesis (in blue) are also upregulated in cancer and depend on glycolysis as the core of cancer metabolism. Glutaminolysis (in red) is also upregulated as the main nitrogen source. All these pathways require the cofactor NAD+/NADH/NADP+/NADPH as essential cofactors to support faster energy production, counteract ROS production, and synthesis building blocks for tumor proliferation. G6PD glucose-6-phosphate dehydrogenase, GSH glutathione, GSSG glutathione disulfide, ROS reactive oxygen species, GAPDH glyceraldehyde 3-phosphate, LDH lactate dehydrogenase, PRPP 5-phosphoribosyl-1-pyrophosphate
